# 2-n-Propyl-4-pentenoic acid <=> 2-Propyl-2,4-pentadienoic acid
KEGG reaction R08329

[Equation]
2-n-Propyl-4-pentenoic acid <=> 2-Propyl-2,4-pentadienoic acid

[Compounds]
2-n-Propyl-4-pentenoic acid (C16648, C8H14O2)
2-Propyl-2,4-pentadienoic acid (C16656, C8H12O2)

[Substrate-product pairs]
2-n-Propyl-4-pentenoic acid / 2-Propyl-2,4-pentadienoic acid (RC02278)

[Pathways]
Drug metabolism - cytochrome P450 (map00982)

[Comment]
beta-oxidation
incomplete reaction
